Category: Collagen Secretory Protein, Mia3 (Mia3)
Organism: Homo sapiens
Source: TCDB, family

Members (2):
- MIA2, MIA3